Text mining of the figure suggests these Homo sapiens genes: SLC2A4, INSR, PIK3CA, GRB2, PIK3CB, PIK3R2, GRB10, GRB14, FLOT1, FLOT2, CAP1, IRS2, SHC2, RRAD, PIK3CG, PIK3C2A, PIK3R4, CBL, SHC3, STXBP1, STXBP2, STXBP3, STXBP4, SOST, RAC1, IRS4, SOS2, RAC2, PIK3C2G, GAB1, PIK3C3, CRK, RHOQ, VAMP2, MAP2K3, MAP2K4, MAP2K5, MAP2K6, MAP4K1, MAP4K2, MAP4K3, MAP4K4, MAPK14, MAP3K1, MAPK1, TSC1, SNAP23, SNAP25, PDPK1, RHEB, KIF3A, MAP3K2, MAP3K3, MAPK3, TSC2, SGK2, MAPK4, MAPK6, MAPK7, MAP3K4, ARF1, MAP3K5, MAP3K6, MAP3K7, MAP3K8, MAP3K9, MAP3K10, MAP3K11, MAP3K12, MAP3K13, MAP3K14, GSK3B, TBC1D4, RPS6KB1, RPS6KB2, RHOJ, RAB4A, SH2B2, FOXO1, FOS, EHD1, ELK1, JUN, EHD2, SRF, MINK1, PTPN11, PTPRF, PTPN1, ENPP1, IKBKB, PRKCI, XBP1, PRKCQ, PRKCA, PRKCZ, GYS1, TRIB3, PTEN, PPP1CC, GYG1, INPPL1, SOCS3, PRKCD, GYS2, PRKAA2, PRKCH, LIPE

Caption: Adrenal insulin signaling and glucose transport gene expression is overexpressed in the chromogranin A (Chga) knockout mouse. Adrenal expression patterns of genes involved in insulin signaling and trans-plasma membrane glucose transport were mapped onto a biochemical pathway diagram with GenMAPP. The overall pattern of expression, specifically, the overexpression of the insulin receptor substrates (Irs2, Irs3, Gab1, Shc1) and primary glucose transporter [Glut4 (Slc2a4)], suggests enhanced insulin signaling and glucose transport in the Chga knockout mouse adrenal gland. Genes overexpressed in the Chga knockout are colored red, genes underexpressed in the Chga knockout are colored blue, genes lacking a statistically significant change are colored gray, and genes without expression data (i.e., the gene lacked a probe on the microarray) are shown in white. Numbers adjacent to genes indicate the fold change of differential expression. A positive number indicates a gene that is overexpressed in the knockout (Chga KO mean signal/wild-type mean signal), and a negative number refers to a gene that is underexpressed in the knockout (−wild-type mean signal/Chga KO mean signal).
Paper: Global metabolic consequences of the chromogranin A-null model of hypertension: transcriptomic detection, pathway identification, and experimental verification. Ryan S. Friese, et al. Physiol Genomics. 2010 Feb;40(3):195-207. PMC2825767, Fig. 1
Pathway figure: Adrenal insulin signaling and glucose transport gene expression is overexpressed in the chromogranin A (Chga) knockout mouse
